# [3H]gabazine
Type: synthetic organic

Targets:
- GABAA receptor α1 subunit [GABRA1] (antagonist, non-selective; human)
- GABAA receptor α2 subunit [GABRA2] (antagonist, non-selective; human)
- GABAA receptor α3 subunit [GABRA3] (antagonist, non-selective; human)
- GABAA receptor α4 subunit [GABRA4] (antagonist, non-selective; human)
- GABAA receptor α5 subunit [GABRA5] (antagonist, non-selective; human)
- GABAA receptor α6 subunit [GABRA6] (antagonist, non-selective; human)